Reaction: L-tryptophan,tetrahydropteridine:oxygen oxidoreductase (5-hydroxylating)
KEGG reaction R12542

## Equation
L-Tryptophan + Tetrahydropteridine + Oxygen <=> 5-Hydroxy-L-tryptophan + 4a-Hydroxy-5,6,7,8-tetrahydropteridine

## Compounds
  Oxygen (C00007, O2)
  L-Tryptophan (C00078, C11H12N2O2)
  5-Hydroxy-L-tryptophan (C00643, C11H12N2O3)
  Tetrahydropteridine (C05650, C6H8N4)
  4a-Hydroxy-5,6,7,8-tetrahydropteridine (C22239, C6H10N4O)

## Substrate-product pairs
  L-Tryptophan / 5-Hydroxy-L-tryptophan (RC00490)

## Enzymes
  tryptophan 5-monooxygenase (EC 1.14.16.4)
